MNXR178772: TRANS-RXNAVI-26433.ce.brachyexp.CPD-9395_CPD-9395

Reaction: alpha-tyvelopyranose [side 1] = alpha-tyvelopyranose [side 2]
Mass and charge balanced. Transport between compartments.
Compounds:
- alpha-tyvelopyranose (MNXM1364222; chebi:59988), C6H12O4, charge 0, SMILES C[C@H]1O[C@H](O)[C@@H](O)C[C@@H]1O

The same reaction in each source database:
- ModelSEED rxn29440 (TRANS-RXNAVI-26433.ce.brachyexp.CPD-9395_CPD-9395): tyvelose [outside] = tyvelose [inside]
